MNXR103977: RE3575

Reaction: acetyl-CoA (MNXM1104266) + CoA-omega-COOH-dinor-LTE4 (MNXM736786) = CoA (MNXM727276) + CoA-20-COOH-18-oxo-LTE4 (MNXM736782)
Mass and charge balanced.
Compounds:
- acetyl-CoA (MNXM1104266; chebi:57288), C23H34N7O17P3S, charge -4, SMILES CC(=O)SCCNC(=O)CCNC(=O)[C@H](O)C(C)(C)COP(=O)([O-])OP(=O)([O-])OC[C@H]1O[C@@H](N2C=NC3=C2N=CN=C3N)[C@H](O)[C@@H]1OP(=O)([O-])[O-]
- CoA-omega-COOH-dinor-LTE4 (MNXM736786; biggM:CE6188), C42H60N8O22P3S2, charge -5, SMILES CC(C)(COP(=O)([O-])OP(=O)([O-])OC[C@H]1O[C@@H](N2C=NC3=C(N)N=CN=C32)[C@@H](O)[C@H]1OP(=O)([O-])[O-])C(O)C(=O)NCCC(=O)NCCSC(=O)CC/C=C\C/C=C\C=C\C=C\[C@@H](SC[C@@H]([NH3+])C(=O)[O-])[C@@H](O)CCCC(=O)[O-]
- CoA (MNXM727276; chebi:57287), C21H32N7O16P3S, charge -4, SMILES CC(C)(COP(=O)([O-])OP(=O)([O-])OC[C@H]1O[C@@H](N2C=NC3=C2N=CN=C3N)[C@H](O)[C@@H]1OP(=O)([O-])[O-])[C@@H](O)C(=O)NCCC(=O)NCCS
- CoA-20-COOH-18-oxo-LTE4 (MNXM736782; biggM:CE6189), C44H62N8O23P3S2, charge -5, SMILES CC(C)(COP(=O)([O-])OP(=O)([O-])OC[C@H]1O[C@@H](N2C=NC3=C(N)N=CN=C32)[C@@H](O)[C@H]1OP(=O)([O-])[O-])C(O)C(=O)NCCC(=O)NCCSC(=O)CC(=O)CC/C=C\C/C=C\C=C\C=C\[C@@H](SC[C@@H]([NH3+])C(=O)[O-])[C@@H](O)CCCC(=O)[O-]

The same reaction in each source database:
- BiGG RE3575X (RE3575): Acetyl-CoA + CoA-omega-COOH-dinor-LTE4 = Coenzyme A + CoA-20-COOH-18-oxo-LTE4
